Flvcr2 mouse PMID:38693257
GO-CAM causal activity model. Organism: Mus musculus.
Gene products: Flvcr2

Activities:
1. activity of Flvcr2 [mutant phenotype: PMID 38693257]
   occurs in: brain [PMID 38693257]
   is causally upstream of or within choline transport [mutant phenotype: PMID 38693257]
2. activity of Flvcr2 [mutant phenotype: PMID 38693257]
   is causally upstream of or within step 3 (transport across blood-brain barrier) [mutant phenotype: PMID 38693257]
3. transport across blood-brain barrier
   input: choline [PMID 38693257]
4. activity of Flvcr2 [direct assay: PMID 38693257]
   occurs in: plasma membrane [PMID 38693257]
5. choline binding, enabled by Flvcr2 [direct assay: PMID 38693257]